Riboflavin biosynthesis in Methanosarcina barkeri (strain Fusaro / DSM 804)

Class: Cofactor biosynthesis

Sub-pathway: riboflavin from 2-hydroxy-3-oxobutyl phosphate and 5-amino-6-(D-ribitylamino)uracil
Step 1 of 2: 6,7-dimethyl-8-ribityllumazine synthase, gene ribH (Mbar_A2082), UniProt Q46AS9, EC 2.5.1.78
  (2S)-2-hydroxy-3-oxobutyl phosphate + 5-amino-6-(D-ribitylamino)uracil = 6,7-dimethyl-8-(1-D-ribityl)lumazine + phosphate + 2 H2O + H(+) [RHEA:26152]
  Evidence for the pathway: by sequence model
